Participants:
- (R)-carnitine: CHEBI:16347; formula C7H15NO3, charge 0; SMILES C[N+](C)(C)C[C@H](O)CC(=O)[O-]
- NAD(+) [NAD(1−)]: CHEBI:57540; formula C21H26N7O14P2, charge -1; SMILES NC(=O)c1ccc[n+]([C@@H]2O[C@H](COP(=O)([O-])OP(=O)([O-])OC[C@H]3O[C@@H](n4cnc5c(N)ncnc54)[C@H](O)[C@@H]3O)[C@@H](O)[C@H]2O)c1
- 3-dehydrocarnitine: CHEBI:57885; formula C7H13NO3, charge 0; SMILES C[N+](C)(C)CC(=O)CC(=O)[O-]
- NADH [NADH(2−)]: CHEBI:57945; formula C21H27N7O14P2, charge -2; SMILES NC(=O)C1=CN([C@@H]2O[C@H](COP(=O)([O-])OP(=O)([O-])OC[C@H]3O[C@@H](n4cnc5c(N)ncnc54)[C@H](O)[C@@H]3O)[C@@H](O)[C@H]2O)C=CC1
- H(+) [hydron]: CHEBI:15378; formula H, charge 1; SMILES [H+]
Reaction SMILES (left to right): C[N+](C)(C)C[C@H](O)CC(=O)[O-].NC(=O)C1=CC=C[N+]([C@@H]2O[C@H](COP(=O)([O-])OP(=O)([O-])OC[C@H]3O[C@@H](N4C=NC5=C4N=CN=C5N)[C@H](O)[C@@H]3O)[C@@H](O)[C@H]2O)=C1>>C[N+](C)(C)CC(=O)CC(=O)[O-].NC(=O)C1=CN([C@@H]2O[C@H](COP(=O)([O-])OP(=O)([O-])OC[C@H]3O[C@@H](N4C=NC5=C4N=CN=C5N)[C@H](O)[C@@H]3O)[C@@H](O)[C@H]2O)C=CC1.[H+]
Status: approved, chemically balanced.

Literature: PMID:3058208, PMID:8645721

These participants make up RHEA:25330: (R)-carnitine + NAD(+) = 3-dehydrocarnitine + NADH + H(+)
Gene Ontology function: GO:0047728 carnitine 3-dehydrogenase activity
Cross-references: MetaCyc CARNITINE-3-DEHYDROGENASE-RXN
Specific form of: carnitine + NAD(+) = 3-dehydrocarnitine + NADH + H(+) (RHEA:19265)
